Reaction: methylbimane (MNXM61843) [side 1] = methylbimane (MNXM61843) [side 2]
Mass and charge balanced. Transport between compartments.

The same reaction in each source database:
- BiGG: Bimane [extracellular] = Bimane [cytosol]
- BiGG: Bimane [model boundary] = Bimane [extracellular]
- ModelSEED: bimane [inside] = bimane [outside]

Names: EX bmn LPAREN e RPAREN; bimane transport (diffusion); BMNt

Source identifiers: BiGG BMNt, BiGG EX_bmn_e, ModelSEED rxn10830
MetaNetX MNXR96313
